Pathway: L-cysteine biosynthesis
Organism: Aspergillus nidulans (Emericella nidulans)

Class: Amino-acid biosynthesis

Sub-pathway: L-cysteine from L-serine
Step 1 of 2: Serine O-succinyltransferase, gene CysA, UniProt A0A1D3PCM3, EC 2.3.1.-
  succinyl-CoA + L-serine = O-succinyl-L-serine + CoA [RHEA:52820] PMID:28581482
  Location: Mitochondrion
  Evidence for the pathway: curator inference (PMID:28581482)
